MNXR153756: 11-methyl-3-oxo-dodecanoyl-ACP NADP oxidoreductase

Reaction: 11-methyl-3-hydroxy-dodecanoyl-ACP (MNXM1091493) + NADP(+) (MNXM5) = 11-methyl-3-oxo-dodecanoyl-ACP (MNXM1091494) + NADPH (MNXM738702)
Not balanced or not checked.
Compounds:
- 11-methyl-3-hydroxy-dodecanoyl-ACP (MNXM1091493; biggM:11m3hdACP)
- NADP(+) (MNXM5; chebi:58349), C21H25N7O17P3, charge -3, SMILES NC(=O)C1=CC=C[N+]([C@@H]2O[C@H](COP(=O)([O-])OP(=O)([O-])OC[C@H]3O[C@@H](N4C=NC5=C4N=CN=C5N)[C@H](OP(=O)([O-])[O-])[C@@H]3O)[C@@H](O)[C@H]2O)=C1
- 11-methyl-3-oxo-dodecanoyl-ACP (MNXM1091494; biggM:11m3odACP)
- NADPH (MNXM738702; chebi:57783), C21H26N7O17P3, charge -4, SMILES NC(=O)C1=CN([C@@H]2O[C@H](COP(=O)([O-])OP(=O)([O-])OC[C@H]3O[C@@H](N4C=NC5=C4N=CN=C5N)[C@H](OP(=O)([O-])[O-])[C@@H]3O)[C@@H](O)[C@H]2O)C=CC1

The same reaction in each source database:
- BiGG 11M3ODO (11-methyl-3-oxo-dodecanoyl-ACP NADP oxidoreductase): Nicotinamide adenine dinucleotide phosphate + 11-methyl-3-hydroxy-dodecanoyl-ACP = H+ + Nicotinamide adenine dinucleotide phosphate - reduced + 11-methyl-3-oxo-dodecanoyl-ACP
